Complex: FOXO1-ATF4 complex
Species: Mus musculus
Database: CORUM
Functions: regulation of transcription, DNA-templated
Cell line: Osteoblast
Purification: coimmunoprecipitation
Reference: PMID 22945629

Subunits (2):
- Atf4 (activating transcription factor 4): Cyclic AMP-dependent transcription factor ATF-4
- Foxo1 (forkhead box O1): Forkhead box protein O1
